Pathway figure: Molecular Pathways: Beta-adrenergic signaling in cancer
Paper: Molecular Pathways: Beta-adrenergic signaling in cancer. Steven W. Cole, et al. Clin Cancer Res. ;18(5):1201-1206. PMC3294063, F1a
Text mining of the figure suggests these Homo sapiens genes: JUNB, FOSL1, JUND, PRKAR1A, PRKACG, CREB3L2, FOSB, FOS, ATF1, BAD, PRKAR1B, JUN, FOSL2, CREB3L4, PRKACA, PRKACB, PRKAR2A, PRKAR2B, IFNB1, PTGS2, BRAF, CREB3, CREB1, MAP2K1, MAP2K2, MMP9, GNB5, STAT3, VEGFD, ATF2, PGF, VEGFA, IFNG, GNB4, RAP1A, SNAI2, CXCL8, SCN10A, CREM, GATA1, GNB1, SRC, ETS1, GNB2, GNB3, MAPK1, IL6, MAPK3, IL12B, CREB3L1, ETS2, PTK2, VEGFC, CREB3L3, CREB5, RAPGEF3, VEGFB

Caption: Sympathetic nervous system (SNS) fight-or-flight stress responses deliver epinephrine (E) and norepinephrine (NE) into the tumor microenvironment via circulating blood and NE release from local sympathetic nerve fibers. Both catecholamines bind to β-adrenergic receptors, resulting in Gαs-mediated activation of adenylyl cyclase, and subsequent conversion of adenosine triphosphate (ATP) into cyclic 3′–5′ adenosine monophosphate (cAMP). Transient flux of interacellular cAMP activates two major biochemical effector systems. (1) cAMP activates protein kinase A (PKA) to phosphorylate multiple target proteins including transcription factors of the CREB/ATF and GATA families, as well as the β-adrenergic receptor kinase (BARK). BARK recruitment of β-arrestin inhibits β-adrenergic receptor signaling and activates Src kinase, resulting in activation of transcription factors such as STAT3 and downstream kinases such as focal adhesion kinase (FAK). FAK activation modulates cell trafficking and motility via cytoskeletal dynamics, as well as cellular resistance to apoptosis (e.g., anoikis). PKA-dependent activation of Bcl-2 family member BAD can also render cancer cells resistant to chemotherapy-induced apoptosis. (2) In the second major effector pathway, cAMP activation of the Exchange Protein activated by Adenylyl Cyclase (EPAC) leads to Rap1A-mediated activation of the B-Raf/MAP kinase signaling pathway and downstream effects on diverse cellular processes including gene transcription mediated by AP-1 and Ets family transcription factors. The general pattern of transcriptional responses induced by β-adrenergic signaling includes up-regulated expression of metastasis-associated genes involved in inflammation, angiogenesis, tissue invasion, and epithelial-mesenchymal transition, and down-regulated expression of genes facilitating anti-tumor immune responses. In addition to direct effects on β-receptor-bearing tumor cells, SNS activation also modulates cancer biology by regulating the bone marrow generation and tumor recruitment and transcriptional activation of β-receptor-bearing monocyte/macrophages, as well as the growth and differentiation of vascular endothelial cells and pericytes. β-adrenergic effects on stromal cells in the tumor microenvironment generally synergize with direct effects on tumor cells in promoting cancer survival, growth, and metastatic dissemination.
